A compound

Properties:
- Formula: C18H32O3
- Exact mass: 296.2351
- Mol weight: 296.44

Pathways:
- Linoleic acid metabolism (map00591)
- PPAR signaling pathway (map03320)

Classification:
- Lipids > FA  Fatty acyls > FA02 Octadecanoids > FA0200 Other Octadecanoids

The compound described above: 9(S)-HODE
KEGG compound C14767
Also called: (9S)-Hydroxyoctadecadienoic acid; (10E,12Z)-(9S)-9-Hydroxyoctadeca-10,12-dienoic acid

Cross-references:
- CAS: 73543-67-6
- PubChem: 17395765
- ChEBI: 34496
- LIPIDMAPS: LMFA02000188
- PDB-CCD: 9HO[PDBj]
- NIKKAJI: J365.920H
